Reaction: 30 UDP-N-acetyl-alpha-D-galactosamine (MNXM1100890) + 30 UDP-alpha-D-glucose (MNXM1364019) + 30 H2O (WATER) = 30 UDP (MNXM1102128) + 30 UMP (MNXM1104823) + Minor teichoic acid acetylgalactosamine glucose phosphate n30 (MNXM164918)
Not balanced or not checked.

The same reaction in each source database:
- BiGG: 60 H+ + 30 UDP C9H11N2O12P2 + 30 UMP C9H11N2O9P + Minor teichoic acid  acetylgalactosamine glucose phosphate  n30  C420H750N30O420P30 = 30 H2O H2O + 30 UDPglucose + 30 UDP N acetyl D galactosamine C17H25N3O17P2

Names: Minor teichoic acid synthesis n30

Source identifiers: BiGG TECA4S_BS
MetaNetX MNXR143409
